A mathematical model (Homo sapiens)

Compartments: Tumor (size 1) NCIT:C98275

Species
- Ttum: initial 1e+06; NCIT:C3262
- Tplas: initial 4e+06; NCIT:C62970
- Tnew: initial 0; NCIT:C8509

Reactions
1. migration to bloodstream: Ttum => Tplas
   rate = Tumor * Mass_action_2(b, kf1, Tplas, Ttum, kr1)
   GO:0090130
2. clearance: Tplas => (nothing)
   rate = Tumor * clearance_0(d, c, Tplas)
   NCIT:C94618
3. cell attachment to new tumor: (nothing) => Tnew
   modifier: Tplas
   rate = Tumor * Mass_action_4(kf2, b, kr2, Tnew, Tplas)
   NCIT:C61470
4. new tumor auto-amplification: (nothing) => Tnew
   rate = Tumor * auto_amplification(a, r, T0, Tnew)
   GO:0040007
5. old tumor auto-amplification: (nothing) => Ttum
   rate = Tumor * auto_amplification(a, r, T0, Ttum)
   GO:0040007
6. cell detachment: Tplas => (nothing)
   modifier: Tnew
   rate = Tumor * function_for_cell_detachment(n, kf2, Tplas, b, kr2, Tnew)
   NCIT:C42882

Functions
- Mass_action_2(b, k1, product, substrate, k2) = b * k1 * substrate - k2 * product
- auto_amplification(a, r, T0, Tum) = a * r * Tum * (1 - Tum / T0)
- Mass_action_4(k1, b, k2, product, modifier) = k1 * modifier - b * k2 * product
- function_for_cell_detachment(n, k1, substrate, b, k2, modifier) = n * (k1 * substrate - b * k2 * modifier)
- clearance_0(d, c, Tplas) = d * c * Tplas

Parameters
a = 0.2; b = 0.2; c = 0.67; d = 1; kf1 = 0.067; kf2 = 0.00067; kr1 = 0.00067; kr2 = 0.067; T0 = 3e+06; n = 10; r = 0.069

This is Siddhartha2002 - Kinetic modelling of cancer therapies (BioModels BIOMD0000001048).

Organism: Homo sapiens
Publication: PMID 12379154
Annotated as: NCIT:C98275, NCIT:C3224, NCIT:C16212, NCIT:C3058